The role of cAMP-stimulated adipogenesis via PKA- end Epac1-dependent processes
Cyclic AMP (cAMP)-Mediated Stimulation of Adipocyte Differentiation Requires the Synergistic Action of Epac- and cAMP-Dependent Protein Kinase-Dependent Processes . Rasmus Koefoed Petersen, et al. Mol Cell Biol. 2008 Jun;28(11):3804-3816. PMC2423297, FIG. 9

Model for the role of cAMP-stimulated adipogenesis via PKA- end Epac1-dependent processes. Increased levels of cAMP activate both PKA- and Epac-dependent pathways. Activation of PKA leads to repression of Rho-kinase activity by targeting either the Rho-kinase or the upstream regulator Rho. High levels of Rho kinase activity inhibit Ins/IGF-1-dependent signaling, and attenuation of Rho-kinase activity is crucial for adipogenesis. However, low levels of Rho-kinase activity also enhance Ins/IGF-1-dependent signaling, and PKA-mediated inhibition of the Rho-kinase impairs Ins/IGF-1-dependent signaling. This is counteracted by the simultaneous activation of an Epac1/Rap1-dependent pathway, which also induces important changes in cytoskeletal organization, adhesion, and extracellular matrix. Activation of CREB is not dependent on PKA activity, but rather requires ERK activity during the initial stages of adipogenesis.

Candidate Homo sapiens genes, from OCR of the figure and alias matching: IGF1, GRB2, RHO
